MNXR168618: reaction in the MetaNetX namespace

Reaction: hexadecanoate (MNXM108) + 2-(9Z-octadecenoyl)-sn-glycero-3-phosphoethanolamine (MNXM1369649) + H(+) (MNXM1) = 1-hexadecanoyl-2-(9Z-octadecenoyl)-sn-glycero-3-phosphoethanolamine (MNXM734218) + H2O (WATER)
Mass and charge balanced.
Compounds:
- hexadecanoate (MNXM108; chebi:7896), C16H31O2, charge -1, SMILES CCCCCCCCCCCCCCCC(=O)[O-]
- 2-(9Z-octadecenoyl)-sn-glycero-3-phosphoethanolamine (MNXM1369649; chebi:76088), C23H46NO7P, charge 0, SMILES CCCCCCCC/C=C\CCCCCCCC(=O)O[C@H](CO)COP(=O)([O-])OCC[NH3+]
- H(+) (MNXM1; mnx:PROTON), H, charge 1, SMILES [H+]
- 1-hexadecanoyl-2-(9Z-octadecenoyl)-sn-glycero-3-phosphoethanolamine (MNXM734218; chebi:73007), C39H76NO8P, charge 0, SMILES CCCCCCCC/C=C\CCCCCCCC(=O)O[C@H](COC(=O)CCCCCCCCCCCCCCC)COP(=O)([O-])OCC[NH3+]
- H2O (WATER; mnx:WATER), H2O, charge 0, SMILES [H]O[H]

The same reaction in each source database:
- Rhea 45132: 1-hexadecanoyl-2-(9Z-octadecenoyl)-sn-glycero-3-phosphoethanolamine + H2O = 2-(9Z-octadecenoyl)-sn-glycero-3-phosphoethanolamine + hexadecanoate + H(+)
